Pathway figure: mTOR and its tight regulation for iNKT cell development and effector function
Paper: mTOR and its tight regulation for iNKT cell development and effector function. Wei Yang, et al. Mol Immunol. ;68(2 0 0):536-545. PMC4679438, F3
Possible Homo sapiens genes, matched automatically to the figure's text: TSC2, PDK1, RHEB, TSC1, CAD, EIF4E

Caption: mTOR signals through two functionally distinct complexes: mTORC1 and mTORC2. In addition to mTOR and several other components, mTORC1 and mTORC2 contain distinct adaptor molecules raptor and rictor, respectively. mTOR senses and integrates various extracellular signals such as growth factor, cytokines, immune receptor, amino acids and intracellular signals including stress and energy levels. The Small GTPase Rheb in its GTP bound active state directly activates mTORC1. TSC1/2 complex acts as a negative regulator of mTORC1 via the GAP activity of TSC2 to RheB. Growth factors and antigen receptors signal through the PI3K-PDK-Akt pathway to activate mTORC1 and mTORC2. In contrast, nutrients activate mTORC1 through Rag GTPases. Cellular energy deficits can take a direct route to suppress mTORC1 activation through LKB1 and AMPK, which promote TSC2 activity. mTORC1 phosphorylate multiple targeting proteins such as S6K1, 4E-BP’s, Lipin1, CAD (carbamoylphosphate synthetase, aspartate transcarbamoylase, and dihydroorotase), and 5’-hosphoribosyl-1’-pyrophosphate (PRPP) that promote anabolic processes such as protein synthesis, lipid/sterol synthesis and de novo pyrimidine synthesis. mTORC1 also prevents autophagy indirectly by inhibiting AMPK through direct phosphorylation of ULK1. Although PI3K is important for mTORC2 activation, the exact mechanisms that activate mTORC2 remain elusive. mTORC2 also phosphorylates multiple intracellular signaling molecules such as Akt at the serine 473 residue, PKCα at S657, PKCθ at S660/676, and SGK at S422 to regulate cell survival, nutrient uptake, cytoskeletal organization, and Th differentiation.
